epb41l5 (ZFIN:ZDB-GENE-030616-450)
Organism: Danio rerio
Type: Gene Ontology causal activity model

Annotated activities:
- epb41l5 has cytoskeletal protein binding [sequence similarity: PMID 15084287]
- epb41l5 acts causally upstream of or within dorsal motor nucleus of vagus nerve development [mutant phenotype: PMID 21262462]
- epb41l5 acts causally upstream of or within kidney development [mutant phenotype: PMID 16102746]
- epb41l5 acts causally upstream of or within establishment or maintenance of epithelial cell apical/basal polarity [mutant phenotype: PMID 18190700]
- epb41l5 acts causally upstream of or within establishment or maintenance of apical/basal cell polarity [mutant phenotype: PMID 15084287]
- epb41l5 acts causally upstream of or within embryonic retina morphogenesis in camera-type eye [mutant phenotype: PMID 20362667]
- epb41l5 acts causally upstream of or within maintenance of epithelial cell apical/basal polarity [mutant phenotype: PMID 21262462]
- epb41l5 acts causally upstream of or within positive regulation of Notch signaling pathway [expression pattern: PMID 21262462]
- epb41l5 acts causally upstream of or within embryonic eye morphogenesis [mutant phenotype: PMID 15084287]
- epb41l5 acts causally upstream of or within protein-containing complex localization [mutant phenotype: PMID 21262462]
Other statements:
- epb41l5 (located in bicellular tight junction) [mutant phenotype: PMID 15084287]
- epb41l5 (part of protein-containing complex) [physical interaction: PMID 21262462]